N-(3-oxobutan-2-yl)acetamide (cpd32357) in ModelSEED biochemistry

formula C6H11NO2, charge 0, mass 129.158; SMILES CC(=O)NC(C)C(C)=O; InChIKey IRVPUNRJDRXQBL-UHFFFAOYSA-N

Synonyms: OBNA

MetaCyc CPD-15903

Formed in:
- NADP + N-(3-hydroxybutan-2-yl)acetamide <=> NADPH + H+ + N-(3-oxobutan-2-yl)acetamide (rxn40918)
- H2O + (Z)-N,N'-(but-2-ene-2,3-diyl)diacetamide <=> Acetamide + N-(3-oxobutan-2-yl)acetamide (rxn42614)